Relations of Homo sapiens GAL3ST1 in HumanCyc, through Pathway Commons
These relations were computed from reaction records, so a cited paper may support only one of the underlying steps.

GAL3ST1 catalyses a step that follows the step catalysed by ARSA [PMID 8830034]; PAPSS1 [PMID 1330860, 8830034, 9668121, 11931637, 12716056]; PAPSS2 [PMID 1330860, 8830034, 9668121, 11931637, 12716056].
GAL3ST1 catalyses a step that precedes the step catalysed by ARSA [PMID 8830034]; BPNT1 [PMID 1330860, 8830034, 10224133]; BPNT2 [PMID 8830034, 9030544, 21549350, 23479625, 23574804].
GAL3ST1 controls consumption of cerebroside [PMID 8830034].